Transcription factor: CCND1 (cyclin D1)
Species: Homo sapiens
Database: OmniPath curated transcription factor targets

Targets, with the resources that list them (9):
- DDX25 (DEAD-box helicase 25): KEGG
- EPHB2 (EPH receptor B2): KEGG
- HES1 (hes family bHLH transcription factor 1): KEGG
- HEY1 (hes related family bHLH transcription factor with YRPW motif 1): KEGG
- MAPK1 (mitogen-activated protein kinase 1): KEGG
- MAPK4 (mitogen-activated protein kinase 4): KEGG
- MAPK7 (mitogen-activated protein kinase 7): KEGG
- RABGAP1L (RAB GTPase activating protein 1 like): KEGG
- TMEM37 (transmembrane protein 37): KEGG
